OTULIN (Homo sapiens): relations recorded in Comparative Toxicogenomics Database
Pathway Commons computed the links between genes from records about chemicals. Many just mean that two genes share a chemical or a treatment in the cited papers.

OTULIN has its state changed by OGA.
OTULIN is affected by 17beta-hydroxy-5alpha-androstan-3-one [PMID 29581250]; Arsenic [PMID 18414638]; CGP 52608 [PMID 28238834]; acrylamide [PMID 28959563, 32763439]; bisphenol A [PMID 31601247]; calcitriol [PMID 16002434]; enzyme inhibitor [PMID 23301498]; fulvestrant [PMID 31601247]; naphthoquinone [PMID 23811387]; valproic acid [PMID 23179753, 29154799].
OTULIN is in a complex with RORA.